ProsC, Short-chain dehydrogenase/reductase (MITE MITE0000169; genpept WPM83322.1)

Organism: Phaeosphaeria sp. TTI001159
Cluster: Roseopurpurin C, Roseopurpurin D, Roseopurpurin G (MIBiG BGC0003094)

Reaction 1: reduction. ProsC works in concert with P450 ProsA to yield the pathway intermediate. Order of reactions is not clear from experimental data. Overexpression of either ProsA or ProsC alone does not yield any product.
  Cc1cc(O)c(C)c2c1Oc1c(C)c(O)cc(C)c1C(=O)O2 => CC1=C2OC(=O)c3c(C)cc(O)c(C)c3O[C@@H]2[C@@](C)(O)[C@H](O)C1=O [intermediate]
  reaction SMARTS: [#6:5]-[c:9]1[c:8][c:7](-[#8:4])[c:11](-[#6:6])[c:12]2-[#8:13]-[#6:15](=[O:14])-[c:20]3[c:25](-[#6:17])[c:24][c:23](-[#8:19])[c:22](-[#6:16])[c:21]3-[#8:18]-[c:10]12>>[#6:6]-[#6:11]-1=[#6:12]-2-[#8:13]-[#6:15](=[O:14])-[c:20]3[c:25](-[#6:17])[c:24][c:23](-[#8:19])[c:22](-[#6:16])[c:21]3-[#8:18]-[#6@@H:10]-2[C@@:9]([#6:5])([#8:27])[#6@H:8](-[#8:26])-[#6:7]-1=[O:4] 
  evidence: Heterologous expression; doi:10.1073/pnas.2310522120

References: doi:10.1073/pnas.2310522120